Defa-rs2 (MGI:MGI:99592)
GO-CAM causal activity model. Organism: Mus musculus.

Annotated activities:
- Defa-rs2 acts causally upstream of or within disruption of plasma membrane integrity in another organism [direct assay: PMID 20056603]
- Defa-rs2 acts causally upstream of or within defense response to bacterium [direct assay: PMID 20056603]
Other statements:
- Defa-rs2 (located in secretory granule (part of paneth cell; part of small intestine)) [direct assay: PMID 20056603]